EC 1.5.1.52: staphylopine dehydrogenase

Reaction catalysed:
- staphylopine + NADP(+) + H2O = (2S)-2-amino-4-{[(1R)-1-carboxy-2-(1H-imidazol-4-yl)ethyl]amino}butanoate + pyruvate + NADPH + H(+)
Other names: staphylopine synthase
Comments:
- The enzyme, characterized from the bacterium Staphylococcus aureus, catalyzes the last reaction in the biosynthesis of the metallophore staphylopine, which is involved in the acquisition of nickel, copper, and cobalt.
Class: Oxidoreductases (EC 1.-.-.-) > Acting on the CH-NH group of donors (EC 1.5.-.-) > With NAD(+) or NADP(+) as acceptor (EC 1.5.1.-)
Rhea reactions: staphylopine + NADP(+) + H2O = (2S)-2-amino-4-{[(1R)-1-carboxy-2-(1H-imidazol-4-yl)ethyl]amino}butanoate + pyruvate + NADPH + H(+) (RHEA:57508)

Swiss-Prot proteins (1 in 1 organisms):
- Staphylococcus aureus (strain Mu50 / ATCC 700699): cntM (A0A0H3JT80)
